Regulon: yvoA regulon
Organism: Bacillus subtilis subsp. subtilis str. 168
Source: Abasy Atlas
Regulator gene: BSU35030, transcriptional regulator (GntR family)

Repressed targets (7):
- mapB (BSU07690), methionine aminopeptidase B: weak evidence
- nagP (BSU07700), PTS system N-acetylglucosamine-specific EIICB component: weak evidence
- yflI (BSU07670), hypothetical protein: weak evidence
- yflH (BSU07680), hypothetical protein: weak evidence
- yvoA (BSU35030), HTH-type transcriptional repressor YvoA: weak evidence
- nagB (BSU35020), glucosamine-6-phosphate isomerase: weak evidence
- nagA (BSU35010), N-acetylglucosamine-6-phosphate deacetylase: weak evidence
